Polyprotein P1234 (gene (REFSEQ) CHIKUNGUNYA VIRUS; NONSTRUCTURAL POLYPROTEIN, UniProt Q8JUX6, HMDBP12372); also called P1234, Non-structural polyprotein

Organism: Chikungunya virus strain S27-African prototype
EC: 2.1.1.-, 2.7.7.-, 3.4.22.-, 3.6.1.15, 3.6.1.74, 3.6.4.13, 3.1.3.84, 3.2.2.-, 2.7.7.19, 2.7.7.48
Specific function: Inactive precursor of the viral replicase, which is activated by cleavages carried out by the viral protease nsP2.The early replication complex formed by the polyprotein P123 and nsP4 synthesizes minus-strand RNAs (By similarity). As soon P123 is cleaved into mature proteins, the plus-strand RNAs synthesis begins (By similarity).Cytoplasmic capping enzyme that catalyzes two virus-specific reactions: methyltransferase and nsP1 guanylyltransferase (By similarity). mRNA-capping is necessary since all viral RNAs are synthesized in the cytoplasm, and host capping enzymes are restricted to the nucleus (Probable). The enzymatic reaction involves a covalent link between 7-methyl-GMP and nsP1, whereas eukaryotic capping enzymes form a covalent complex only with GMP (By similarity). nsP1 capping consists in the following reactions: GTP is first methylated into 7-methyl-GMP and then is covalently linked to nsP1 to form the m7GMp-nsP1 complex from which 7-methyl-GMP complex is transferred to the mRNA to create the cap structure (By similarity). NsP1 is also needed for the initiation of the minus-strand RNAs synthesis (By similarity). Probably serves as a membrane anchor for the replication complex composed of nsP1-nsP4 (By similarity). Palmitoylated nsP1 is remodeling host cell cytoskeleton, and induces filopodium-like structure formation at the surface of the host cell (PubMed:30404808).Multifunctional protein whose N-terminus is part of the RNA polymerase complex and displays NTPase, RNA triphosphatase and helicase activities (PubMed:21811589, PubMed:24407286). NTPase and RNA triphosphatase are involved in viral RNA capping and helicase keeps a check on the dsRNA replication intermediates (By similarity). The C-terminus harbors a protease that specifically cleaves the polyproteins and releases the mature proteins (PubMed:27845418, PubMed:26597768). Required for the shutoff of minus-strand RNAs synthesis (By similarity). Specifically inhibits the host IFN response by promoting the nuclear export of host STAT1 (PubMed:29925658). Also inhibits host transcription by inducing the rapid proteasome-dependent degradation of POLR2A, a catalytic subunit of the RNAPII complex (PubMed:22514352). The resulting inhibition of cellular protein synthesis serves to ensure maximal viral gene expression and to evade host immune response (Probable).Seems to be essential for minus-strand RNAs and subgenomic 26S mRNAs synthesis (By similarity). Displays mono-ADP-ribosylhydrolase activity (PubMed:28143925, PubMed:28150709). ADP-ribosylation is a post-translational modification that controls various processes of the host cell and the virus probably needs to revert it for optimal viral replication (PubMed:28143925, PubMed:28150709). Binds proteins of G3BP family and sequesters them into the viral RNA replication complexes thereby inhibiting the formation of host stress granules on viral mRNAs (PubMed:25653451). The nsp3-G3BP complexes bind viral RNAs and probably orchestrate the assembly of viral replication complexes, thanks to the ability of G3BP family members to self-assemble and bind DNA (PubMed:27509095, PubMed:27383630) (Probable).RNA dependent RNA polymerase (By similarity). Replicates genomic and antigenomic RNA by recognizing replications specific signals. The early replication complex formed by the polyprotein P123 and nsP4 synthesizes minus-strand RNAs (By similarity). The late replication complex composed of fully processed nsP1-nsP4 is responsible for the production of genomic and subgenomic plus-strand RNAs (By similarity).
Domains: A1pp; (PF01661), RdRP_2 (PF00978), Viral_helicase1 (PF01443), Vmethyltransf (PF01660), Peptidase_C9 (PF01707)

Gene Ontology
Biological process: suppression by virus of host STAT1 activity; 7-methylguanosine mRNA capping; suppression by virus of host RNA polymerase II activity; viral RNA genome replication; positive stranded viral RNA replication; suppression by virus of host type I interferon-mediated signaling pathway; regulation of cytoskeleton organization; stress granule disassembly; suppression by virus of host STAT activity; transcription, DNA-dependent
Cellular component: host cell cytoplasmic vesicle membrane; host cell nucleus; host cell plasma membrane; host cell filopodium; membrane
Molecular function: RNA-directed RNA polymerase activity; helicase activity; metal ion binding; ATP binding; RNA binding; ADP-ribosyl-[dinitrogen reductase] hydrolase activity; GTP binding; RNA helicase activity; mRNA methyltransferase activity; cysteine-type peptidase activity; nucleoside-triphosphatase activity; polynucleotide adenylyltransferase activity; polynucleotide 5'-phosphatase activity

References
PMID 12466484, PMID 22514352, PMID 28150709, PMID 21811589, PMID 22951312, PMID 24407286, PMID 26597768, PMID 25653451, PMID 27383630, PMID 27509095, PMID 28143925, PMID 29138302, PMID 29925658, PMID 30404808, PMID 27268056